Organism: Pyrobaculum neutrophilum (strain DSM 2338 / JCM 9278 / NBRC 100436 / V24Sta) (Thermoproteus neutrophilus)

Sub-pathway: S-adenosylmethioninamine from S-adenosyl-L-methionine
Step 1 of 1: S-adenosylmethionine decarboxylase proenzyme, gene speH (Tneu_0611), UniProt B1YCN7, EC 4.1.1.50
  S-adenosyl-L-methionine + H(+) = S-adenosyl 3-(methylsulfanyl)propylamine + CO2 [RHEA:15981]
  Cofactors: pyruvate
  Evidence for the pathway: by sequence model

Pathway: S-adenosylmethioninamine biosynthesis (amine and polyamine biosynthesis) in Pyrobaculum neutrophilum (strain DSM 2338 / JCM 9278 / NBRC 100436 / V24Sta) (Thermoproteus neutrophilus).
